# coiled-coil domain-containing protein 146
KEGG ortholog K27712
Symbol: CCDC146

Diseases:
- Spermatogenic failure (H01282)

Functional classification:
- KEGG Orthology (KO) > Brite Hierarchies > Protein families: signaling and cellular processes > Cilium and associated proteins
- Cilium and associated proteins > Motile cilia and associated proteins > Sperm associated proteins

Genes in model organisms:
- Homo sapiens (human): CCDC146
- Mus musculus (house mouse): Ccdc146
- Rattus norvegicus (rat): Ccdc146
- Danio rerio (zebrafish): ccdc146

References:
- Almeida F et al. The Human Centrosomal Protein CCDC146 Binds Chlamydia trachomatis Inclusion Membrane Protein CT288 and Is Recruited to the Periphery of the  Chlamydia-Containing Vacuole. Front Cell Infect Microbiol 8:254 (2018) doi:10.3389/fcimb.2018.00254
